Ribose-5-phosphate isomerase A (gene RPIA, UniProt C0M7X6, HMDBP14160); also called Phosphoriboisomerase A, PRI

Organism: Streptococcus equi subsp. equi 4047
EC: 5.3.1.6
Specific function: Catalyzes the reversible conversion of ribose-5-phosphate to ribulose 5-phosphate.
Domains: Rib_5-P_isom_A (PF06026)

Pathways:
Biosynthesis of amino acids (map01230); Biosynthesis of secondary metabolites (map01110); Carbon metabolism (map01200); Microbial metabolism in diverse environments (map01120); Pentose phosphate pathway (map00030)

Associated metabolites:
ribose-5-phosphate

Gene Ontology:
Biological process: pentose-phosphate shunt, non-oxidative branch
Molecular function: ribose-5-phosphate isomerase activity

References:
PMID 19325880